A glycan

Properties:
  Mass: 1492.4 (Cer)
  Composition: (Gal)3 (Glc)1 (GlcNAc)2 (LFuc)1 (Neu5Ac)1 (Cer)1

Reactions:
  CMP-N-acetylneuraminate + V3Fuc-nLc6Cer <=> CMP + G00091 (R06232, EC 2.4.3.-)

Pathways:
  Glycosphingolipid biosynthesis - lacto and neolacto series (map00601)

Classification:
  Lipids > SP  Sphingolipids > SP06 Acidic glycosphingolipids > SP0601 Gangliosides
  Glycan epitopes [br08111.html]

The glycan described above: (Gal)3 (Glc)1 (GlcNAc)2 (LFuc)1 (Neu5Ac)1 (Cer)1
KEGG glycan G00091

Cross-references:
  CCSD
  GlyTouCan: G16063EF
  LIPIDMAPS: LMSP0601EJ00
  JCGGDB: JCGG-STR013232
  GlycoEpitope: EP0012 EP0043
